EC 1.1.1.2: alcohol dehydrogenase (NADP+) (BRENDA) (part 9 of 10)

Choi, Y.N.; Park, J.M. Enhancing biomass and ethanol production by increasing NADPH production in Synechocystis sp. PCC 6803 (2016), Biores. Technol., 213, 54-57.
Organisms: Escherichia coli
Protein: yqhD (Q46856)
Application: synthesis (overexpression of the endogenous zwf gene, which encodes glucose-6-phosphate dehydrogenase of the pentose phosphate pathway, in Synechocystis sp. PCC 6803 results in increased NADPH production, and promoted biomass production. Ethanol production by alcohol dehydrogenase YqhD is increased in autotrophic conditions by zwf overexpression)
Names used: YqhD

Takeda, M.; Matsumura, A.T.; Kurosaki, K.; Chhetri, R.T.; Motomatsu, S.; Suzuki, I.; Sahabi, D.M. An enantioselective NADP(+)-dependent alcohol dehydrogenase responsible for cooxidative production of (3S)-5-hydroxy-3-methyl-pentanoic acid (2016), Biosci. Biotechnol. Biochem., 80, 1155-1163.
Organisms: Mycobacterium sp.
Protein: A0A125SUY5
Substrates and products: 1,5-pentanediol + NADP+ -> ? + NADPH + H+; 3-methyl-1,5-pentanediol + NADP+ -> ?; butan-1-ol + NADP+ -> butanal + NADPH + H+
Cofactors: no cofoactor: NADH; NADPH
Metals and ions: Zn2+ (1 mM, 467% of initial activity)
Inhibitors (-): Cu2+ (1 mM, complete loss of activity); iodoacetic acid (1 mM, 72.6% residual activity); NaN3 (1 mM, complete loss of activity)
KM: 10.27 mM for 3-methyl-1,5-pentanediol (pH 7.0. 30°C); 23.38 mM for 1,5-pentanediol (pH 7.0. 30°C); 26.88 mM for NADP+ (pH 7.0. 30°C); 43.75 mM for butan-1-ol (pH 7.0. 30°C)
kcat: 5.31 s-1 for 1,5-pentanediol (pH 7.0. 30°C); 7.02 s-1 for butan-1-ol (pH 7.0. 30°C); 7.84 s-1 for 3-methyl-1,5-pentanediol (pH 7.0. 30°C); 13.41 s-1 for NADP+ (pH 7.0. 30°C)
kcat/KM: 160 mM-1 s-1 for butan-1-ol (pH 7.0. 30°C); 230 mM-1 s-1 for 1,5-pentanediol (pH 7.0. 30°C); 500 mM-1 s-1 for NADP+ (pH 7.0. 30°C); 760 mM-1 s-1 for 3-methyl-1,5-pentanediol (pH 7.0. 30°C)
Function: physiological function (bacterium Mycobacterium sp. B-009, is able to grow on racemic 1,2-propanediol. The strain oxidizes 3-methyl-1,5-pentanediol to 5-hydroxy-3-methyl-pentanoic acid via the S-form of 5-hydroxy-3-methyl-pentanoic acid. The enzyme is an enantioselective 3-methyl-1,5-pentanediol dehydrogenase)
Localisation: soluble
Subunits: dimer (2 * 38000, SDS-PAGE, 2 * 36907, calculated)
Molecular weight: 38000 Da; 68000 Da (gel filtration)
pH optimum: 7-7.5
Temperature optimum: 45 °C
Thermal stability: 45 °C (1 h, complete inactivation above 45°C)
Names used: Mpd1

Hussain, S.; Parveen, S.; Hao, X.; Zhang, S.; Wang, W.; Qin, X.; Yang, Y.; Chen, X.; Zhu, S.; Zhu, C.; Ma, B. Structure-activity relationships studies of quinoxalinone derivatives as aldose reductase inhibitors (2014), Eur. J. Med. Chem., 80, 383-392.
Organisms: Rattus norvegicus, Rattus norvegicus Wistar
Protein: Akr1a1 (P51635) [Rattus norvegicus, Rattus norvegicus Wistar]
Substrates and products: D-glucuronate + NADPH + H+ <=> ? + NADP+ [Rattus norvegicus, Rattus norvegicus Wistar]
Cofactors: NADPH [Rattus norvegicus]
Inhibitors (-): 1-(4-nitrobenzyl)-3-(4-(2-morpholinoethyl) piperazin-1-yl)quinoxalin-2(1H)-one (23% inhibition) [Rattus norvegicus]; 1-(4-nitrobenzyl)-3-(4-(3-(trifluoromethyl) phenyl)piperazin-1-yl) quinoxalin-2(1H)-one (43% inhibition) [Rattus norvegicus]; 1-(4-nitrobenzyl)-3-(4-(4-methoxyphenyl) piperazin-1-yl)quinoxalin-2(1H)-one (26% inhibition) [Rattus norvegicus]; 1-(4-nitrobenzyl)-3-(4-(pyrazin-2-yl) piperazin-1-yl)quinoxalin-2(1H)-one (24% inhibition) [Rattus norvegicus]; 1-(4-nitrobenzyl)-3-styrylquinoxalin-2(1H)-one (30% inhibition) [Rattus norvegicus]; 2-(2-oxo-3-phenethylquinoxalin-1(2H)-yl) acetic acid [Rattus norvegicus]; 2-(2-oxo-3-styrylquinoxalin-1(2H)-yl) acetic acid [Rattus norvegicus]; 2-(3-(2,4-difluorophenylamino)-6-nitro-2-oxoquinoxalin-1(2H)-yl) acetic acid [Rattus norvegicus]; 2-(3-(3-(tert-butylamino)-3-oxoprop-1-en-1-yl)-2-oxoquinoxalin-1(2H)-yl) acetic acid [Rattus norvegicus]; 2-(3-(4-(4-methoxyphenyl) piperazin-1-yl)-2-oxoquinoxalin-1(2H)-yl) acetic acid [Rattus norvegicus]; 2-(3-(4-fluorophenethyl)-2-oxoquinoxalin-1(2H)-yl) acetic acid [Rattus norvegicus]; 2-(3-(4-fluorostyryl)-2-oxoquinoxalin-1(2H)-yl) acetic acid [Rattus norvegicus]; 2-(3-(4-fluorostyryl)-6-nitro-2-oxoquinoxalin-1(2H)-yl)acetic acid [Rattus norvegicus]; 2-(6-chloro-3-(4-fluorostyryl)-2-oxoquinoxalin-1(2H)-yl)acetic acid [Rattus norvegicus]; 2-(7-chloro-2-oxo-3-styrylquinoxalin-1(2H)-yl) acetic acid [Rattus norvegicus]; 3-(4-fluorostyryl)-1-(4-nitrobenzyl) quinoxalin-2(1H)-one (24% inhibition) [Rattus norvegicus]; 3-(benzo[b] thiophen-3-yl)-1-(4-nitrobenzyl)quinoxalin-2(1H)-one (32% inhibition) [Rattus norvegicus]; structure-activity relationships study of quinoxalinone derivatives as aldose reductase inhibitors. Among them, N1-acetate derivatives have significant activity, molecular modeling and docking, overview. Both C3-phenethyl and C6-NO2 groups play an important role in enhancing the activity and selectivity of the quinoxalinone based inhibitors [Rattus norvegicus]; N-(tert-butyl)-3-(4-(4-nitrobenzyl)-3-oxo-3, 4-dihydroquinoxalin-2-yl) acryl amide (36% inhibition) [Rattus norvegicus]
IC50: 0.000143 mM for 2-(2-oxo-3-phenethylquinoxalin-1(2H)-yl) acetic acid (pH 7.2, 37°C, ALR1) [Rattus norvegicus]; 0.000283 mM for 2-(3-(2,4-difluorophenylamino)-6-nitro-2-oxoquinoxalin-1(2H)-yl) acetic acid (pH 7.2, 37°C, ALR1) [Rattus norvegicus]; 0.000362 mM for 2-(3-(4-fluorostyryl)-6-nitro-2-oxoquinoxalin-1(2H)-yl)acetic acid (pH 7.2, 37°C, ALR1) [Rattus norvegicus]; 0.00066 mM for 2-(6-chloro-3-(4-fluorostyryl)-2-oxoquinoxalin-1(2H)-yl)acetic acid (pH 7.2, 37°C, ALR1) [Rattus norvegicus]; 0.00082 mM for 2-(2-oxo-3-styrylquinoxalin-1(2H)-yl) acetic acid (pH 7.2, 37°C, ALR1) [Rattus norvegicus]; 0.00114 mM for 2-(3-(4-fluorophenethyl)-2-oxoquinoxalin-1(2H)-yl) acetic acid (pH 7.2, 37°C, ALR1) [Rattus norvegicus]; 0.00143 mM for 2-(3-(4-fluorostyryl)-2-oxoquinoxalin-1(2H)-yl) acetic acid (pH 7.2, 37°C, ALR1) [Rattus norvegicus]; 0.00186 mM for 2-(3-(3-(tert-butylamino)-3-oxoprop-1-en-1-yl)-2-oxoquinoxalin-1(2H)-yl) acetic acid (pH 7.2, 37°C, ALR1) [Rattus norvegicus]; 0.00388 mM for 2-(7-chloro-2-oxo-3-styrylquinoxalin-1(2H)-yl) acetic acid (pH 7.2, 37°C, ALR1) [Rattus norvegicus]; 0.00753 mM for 2-(3-(4-(4-methoxyphenyl) piperazin-1-yl)-2-oxoquinoxalin-1(2H)-yl) acetic acid (pH 7.2, 37°C, ALR1) [Rattus norvegicus]
Function: physiological function (ALR1 is present in all tissues and plays an important role in detoxification) [Rattus norvegicus]
Source tissue: ALR1 is present in all tissues [Rattus norvegicus]
pH optimum: 7.2 (assay at, ALR1) [Rattus norvegicus]
Temperature optimum: 37 °C (assay at, ALR1) [Rattus norvegicus]
Names used: alcohol dehydrogenase [NADP(+)] (UniProt) [Rattus norvegicus]; aldehyde reductase [Rattus norvegicus]; ALR1 [Rattus norvegicus]

Ying, X.; Ma, K. Characterization of a zinc-containing alcohol dehydrogenase with stereoselectivity from the hyperthermophilic archaeon Thermococcus guaymasensis (2011), J. Bacteriol., 183, 3009-3019.
Organisms: Thermococcus guaymasensis
Protein: F8S123
Substrates and products: (2R,3R)-2,3-butanediol + NADP+ <=> (R)-2-acetoin + NADPH + H+ (the enzyme shows higher oxidation activities on the (2R,3R)-(-)-2,3-butanediol and meso-2,3-butanediol than on the (2S,3S)-(+)-2,3-butanediol, indicating that the enzyme predominantly oxidizes the R-hydroxyl group of 2,3-butanediol and minorly functions on the S-hydroxyl group. When meso-2,3-butanediol is oxidized, (S)-2-acetoin is the predominant product, with an enantiomeric excess (ee) of 88%, while oxidation of (2R,3R)-2,3-butanediol results in the production of (R)-2-acetoin with higher stereoselectivity (94% ee)); (2S,3S)-2,3-butanediol + NADP+ <=> (S)-2-acetoin + NADPH + H+ (the enzyme shows higher oxidation activities on the (2R,3R)-(-)-2,3-butanediol and meso-2,3-butanediol than on the (2S,3S)-(+)-2,3-butanediol, indicating that the enzyme predominantly oxidizes the R-hydroxyl group of 2,3-butanediol and minorly functions on the S-hydroxyl group. When meso-2,3-butanediol is oxidized, (S)-2-acetoin is the predominant product, with an enantiomeric excess (ee) of 88%, while oxidation of meso-2,3-butanediol results in the production of (R)-2-acetoin with higher stereoselectivity (94% ee)); 1,2-butanediol + NADP+ -> ? + NADPH + H+ (25.6% of the activity compared to the substrate 2-butanol); 1,3-butanediol + NADP+ -> ? + NADPH + H+ (35.4% of the activity compared to the substrate 2-butanol); 1-butanol + NADP+ <=> butyraldehyde + NADPH + H+ (5.1% of the activity compared to the substrate 2-butanol); 1-propanol + NADP+ -> propanal + NADPH + H+ (15.1% of the activity compared to the substrate 2-butanol); 2,4-pentanediol + NADP+ -> ? + NADPH + H+ (9.2% of the activity compared to the substrate 2-butanol); 2-butanol + NADP+ <=> 2-butanone + NADPH + H+ (the enzyme does not possess stereoselectivity on 2-butanol or 2-butanone as substrate); 2-butanone + NADPH + H+ <=> 2-butanol + NADP+ (the enzyme does not possess stereoselectivity on 2-butanol or 2-butanone as substrate); 2-pentanol + NADP+ <=> 2-pentanone + NADPH + H+ (66.3% of the activity compared to the substrate 2-butanol); 2-pentanone + NADPH + H+ <=> 2-pentanol + NADP+ (86.2% of the activity compared to the substrate 2-butanone); 2-propanol + NADP+ <=> acetone + NADPH + H+ (88% of the activity compared to the substrate 2-butanol); acetaldehyde + NADPH + H+ <=> ethanol + NADP+; acetoin + NADPH + H+ <=> 2,3-butanediol + NADP+ (93% of the activity compared to the substrate 2-butanone. The racemic R/S-acetoin is used since neither R- nor S-acetoin is commercially available. Consistently, the reduction of racemic R/S-acetoin formed (2R,3R)-2,3-butanediol (presumably from R-acetoin) and meso-2,3-butanediol (presumably from S-acetoin) with extremely high stereoselectivity (99% ee over (2S,3S)-(+)-2,3-butanediol)); acetone + NADPH + H+ <=> 2-propanol + NADP+ (149% of the activity compared to the substrate 2-butanone); butyraldehyde + NADPH + H+ <=> 1-butanol + NADP+ (112.4% of the activity compared to the substrate 2-butanone); diacetyl + NADPH + H+ => acetoin + NADP+ (the enzyme can not oxidize acetoin to diacetyl); ethanol + NADP+ <=> acetaldehyde + NADPH + H+ (5.7% of the activity compared to the substrate 2-butanol); meso-2,3-butanediol + NADP+ <=> (S)-2-acetoin + NADPH + H+ (the enzyme shows higher oxidation activities on the (2R,3R)-(-)-2,3-butanediol and meso-2,3-butanediol than on the (2S,3S)-(+)-2,3-butanediol, indicating that the enzyme predominantly oxidizes the R-hydroxyl group of 2,3-butanediol and minorly functions on the S-hydroxyl group. When meso-2,3-butanediol is oxidized, (S)-2-acetoin is the predominant product, with an enantiomeric excess (ee) of 88%, while oxidation of meso-2,3-butanediol results in the production of (R)-2-acetoin with higher stereoselectivity (94% ee)); the enzyme shows higher activities with the use of secondary alcohols such as 2-butanol and 2-pentanol as substrates, suggesting that the enzyme is a primary-secondary alcohol dehydrogenase. Alcohols oxidized at an acticity of less than 5% compared to the substrate 2-butanol: 1-pentanol, glycerol, 1,2-pentanediol. No oxidation of methanol, 1,4-butanediol, 1,5-pentanediol, ethanediol, phenylethanol, L-serine, L-threonine, acetoin
Cofactors: NADP+ (Km values and catalytic efficiency for NADPH are 40times lower and 5times higher than those for NADP+, respectively); NADPH (Km values and catalytic efficiency for NADPH are 40times lower and 5times higher than those for NADP+, respectively)
Metals and ions: Ca2+ (1 mM, less than 15% increase of activity); Co2+ (1 mM, less than 15% increase of activity); Mg2+ (1 mM, less than 15% increase of activity); Mn2+ (1 mM, less than 15% increase of activity); Zinc (contains 0.9 gatoms of zinc per subunit)
Activators (+): Isopropanol (highly efficient reduction of ketones by coupling with excess isopropanol to regenerate NADPH)
Inhibitors (-): Cd2+ (1 mM, complete inhibition); Cu2+ (1 mM, complete inhibition); EDTA (1 mM, slightly decreased the enzyme activity); Fe2+ (1 mM, 10-20% decrease in activity); Hg2+ (1 mM, complete inhibition); Ni2+ (1 mM, 10-20% decrease in activity); Zn2+ (1 mM, complete inhibition)
KM: 0.011 mM for NADPH (cosubstrate: 2-butanone, pH 7.5, 80°C); 0.21 mM for diacetyl (cosubstrate: NADPH, pH 7.5, 80°C); 0.31 mM for 2-butanone (cosubstrate: NADPH, pH 7.5, 80°C); 0.32 mM for acetoin (cosubstrate: NADPH, pH 7.5, 80°C); 0.38 mM for 2-butanol (cosubstrate: NADP+, pH 7.5, 80°C); 0.4 mM for NADP+ (cosubstrate: 2-butanol, pH 7.5, 80°C); 15.2 mM for (2R,3R)-2,3-butanediol (cosubstrate: NADP+, pH 7.5, 80°C); 19.3 mM for meso-2,3-butanediol (cosubstrate: NADP+, pH 7.5, 80°C); 246 mM for (2S,3S)-2,3-butanediol (cosubstrate: NADP+, pH 7.5, 80°C)
kcat: 142 s-1 for acetoin (cosubstrate: NADPH, pH 7.5, 80°C); 158 s-1 for NADPH (cosubstrate: 2-butanone, pH 7.5, 80°C); 190 s-1 for 2-butanone (cosubstrate: NADPH, pH 7.5, 80°C); 202 s-1 for diacetyl (cosubstrate: NADPH, pH 7.5, 80°C); 512 s-1 for (2S,3S)-2,3-butanediol (cosubstrate: NADP+, pH 7.5, 80°C); 740 s-1 for (2R,3R)-2,3-butanediol (cosubstrate: NADP+, pH 7.5, 80°C); 833 s-1 for 2-butanol (cosubstrate: NADP+, pH 7.5, 80°C); 952 s-1 for meso-2,3-butanediol (cosubstrate: NADP+, pH 7.5, 80°C); 1333 s-1 for NADP+ (cosubstrate: 2-butanol, pH 7.5, 80°C)
kcat/KM: 2.08 mM-1 s-1 for (2S,3S)-2,3-butanediol (cosubstrate: NADP+, pH 7.5, 80°C); 49 mM-1 s-1 for meso-2,3-butanediol (cosubstrate: NADP+, pH 7.5, 80°C); 49 mM-1 s-1 for (2R,3R)-2,3-butanediol (cosubstrate: NADP+, pH 7.5, 80°C); 444 mM-1 s-1 for acetoin (cosubstrate: NADPH, pH 7.5, 80°C); 613 mM-1 s-1 for 2-butanone (cosubstrate: NADPH, pH 7.5, 80°C); 962 mM-1 s-1 for diacetyl (cosubstrate: NADPH, pH 7.5, 80°C); 2192 mM-1 s-1 for 2-butanol (cosubstrate: NADP+, pH 7.5, 80°C); 3333 mM-1 s-1 for NADP+ (cosubstrate: 2-butanol, pH 7.5, 80°C); 14360 mM-1 s-1 for NADPH (cosubstrate: 2-butanone, pH 7.5, 80°C)
Function: physiological function (the physiological roles of the enzyme are proposed to be in the formation of alcohols such as ethanol or acetoin concomitant to the NADPH oxidation)
Subunits: homotetramer (4 * 40000, SDS-PAGE)
Molecular weight: 40000 Da (4 * 40000, SDS-PAGE); 135000 Da (gel filtration)
pH optimum: 7.5 (2-butanone reduction); 10.5 (2-butanol oxidation)
Temperature optimum: 95 °C (activity increases along with the elevated temperatures up to 95°C)
Thermal stability: 80 °C (t1/2: 70 h); 95 °C (t1/2: 24 h)
Oxidation stability: the enzyme is oxygen sensitive, although it is much more resistant to oxidation than iron-containing alcohol dehydrogenases. The time required to decrease 50% of the full activity upon exposure to the air (t1/2) is about 4 h, and such inactivation is slightly decreased in the presence of 2 mM dithiothreitol
Organic solvents: isopropanol (solvent-tolerant enzyme, highly efficient reduction of ketones by coupling with excess isopropanol to regenerate NADPH); Methanol (the purified enzyme does not oxidize methanol. The enzyme retains almost its full activity when the concentration of methanol is up to 5% (v/v). When the concentration of methanol is 40% (v/v) in the assay mixture, the enzyme activities remain at 30% and 15% of the full activity on both oxidation and reduction, respectively)
Cloning: the gene encoding the enzyme is cloned and sequenced, it shows high sequence homology to zinc-containing alcohol dehydrogenases and L-threonine dehydrogenases with binding motifs of catalytic zinc and NADP+

Qin, X.; Hao, X.; Han, H.; Zhu, S.; Yang, Y.; Wu, B.; Hussain, S.; Parveen, S.; Jing, C.; Ma, B.; Zhu, C. Design and synthesis of potent and multifunctional aldose reductase inhibitors based on quinoxalinones (2015), J. Med. Chem., 58, 1254-1267.
Organisms: Rattus norvegicus, Rattus norvegicus Wistar
Protein: Akr1a1 (P51635) [Rattus norvegicus, Rattus norvegicus Wistar]
Natural substrates and products: D-glucose + NADPH + H+ -> sorbitol + NADP+ [Rattus norvegicus, Rattus norvegicus Wistar]
Substrates and products: DL-glyceraldehyde + NADPH + H+ -> ? + NADP+ [Rattus norvegicus, Rattus norvegicus Wistar]
Cofactors: NADPH [Rattus norvegicus]
Inhibitors (-): (3-benzyl-2-oxoquinoxalin-1(2H)-yl)acetic acid (32.8% inhibition at 0.010 mM) [Rattus norvegicus]; 2-(3,7-bis(4-fluorophenyl)-2-oxoquinoxalin-1(2H)-yl)acetic acid (41.0% inhibition at 0.010 mM) [Rattus norvegicus]; 2-(3-(2,4-dihydroxyphenyl)-2-oxoquinoxalin-1(2H)-yl)acetic acid (36.6% inhibition at 0.010 mM) [Rattus norvegicus]; 2-(3-(3-indolyl)-2-oxoquinoxalin-1(2H)-yl)acetic acid (32.3% inhibition at 0.010 mM) [Rattus norvegicus]; 2-(3-(4-bromothiophenoxy)-2-oxoquinoxalin-1(2H)-yl)acetic acid (12.8% inhibition at 0.010 mM) [Rattus norvegicus]; 2-(3-(4-chlorothiophenoxy)-2-oxoquinoxalin-1(2H)-yl)acetic acid (42.4% inhibition at 0.010 mM) [Rattus norvegicus]; 2-(3-(4-fluorophenyl)-2-oxoquinoxalin-1(2H)-yl)acetic acid (31.8% inhibition at 0.010 mM) [Rattus norvegicus]; 2-(3-(4-hydroxyphenyl)-2-oxoquinoxalin-1(2H)-yl)acetic acid (34.6% inhibition at 0.010 mM) [Rattus norvegicus]; 2-(3-phenoxy-2-oxoquinoxalin-1(2H)-yl)acetic acid (6.6% inhibition at 0.010 mM) [Rattus norvegicus]; 2-(3-phenyl-2-oxoquinoxalin-1(2H)-yl)acetic acid (25.4% inhibition at 0.010 mM) [Rattus norvegicus]; 2-(3-thiophenoxy-2-oxoquinoxalin-1(2H)-yl)acetic acid (32.2% inhibition at 0.010 mM) [Rattus norvegicus]; 2-(6-bromo-3-(2,4-dihydroxyphenyl)-2-oxoquinoxalin-1(2H)-yl)-acetic acid (38.1% inhibition at 0.010 mM) [Rattus norvegicus]; 2-(6-bromo-3-(4-bromothiophenoxy)-2-oxoquinoxalin-1(2H)-yl)-acetic acid (8.7% inhibition at 0.010 mM) [Rattus norvegicus]; 2-(6-chloro-3-(2,4-dihydroxyphenyl)-2-oxoquinoxalin-1(2H)-yl)-acetic acid (46.5% inhibition at 0.010 mM) [Rattus norvegicus]; 2-(6-fluoro-3-(2,4-dihydroxyphenyl)-2-oxoquinoxalin-1(2H)-yl)-acetic acid (42.5% inhibition at 0.010 mM) [Rattus norvegicus]; 2-(7-(4-fluorobenzyl)-3-(2,4-dihydroxyphenyl)-2-oxoquinoxalin-1(2H)-yl)acetic acid (11.6% inhibition at 0.010 mM) [Rattus norvegicus]; 2-(7-bromo-3-(2,4-dihydroxyphenyl)-2-oxoquinoxalin-1(2H)-yl)-acetic acid (35.9% inhibition at 0.010 mM) [Rattus norvegicus]; 2-(7-bromo-3-(3-indolyl)-2-oxoquinoxalin-1(2H)-yl)acetic acid (17.5% inhibition at 0.010 mM) [Rattus norvegicus]; 2-(7-bromo-3-(4-bromothiophenoxy)-2-oxoquinoxalin-1(2H)-yl)-acetic acid (24.0% inhibition at 0.010 mM) [Rattus norvegicus]; 2-(7-bromo-3-(4-chlorothiophenoxy)-2-oxoquinoxalin-1(2H)-yl)-acetic acid (10.2% inhibition at 0.010 mM) [Rattus norvegicus]; 2-(7-chloro-3-(2,4-dihydroxyphenyl)-2-oxoquinoxalin-1(2H)-yl)-acetic acid (44.5% inhibition at 0.010 mM) [Rattus norvegicus]; 2-(7-chloro-3-(2-benzothiophene)-2-oxoquinoxalin-1(2H)-yl)-acetic acid (53.3% inhibition at 0.010 mM) [Rattus norvegicus]; 2-(7-chloro-3-(4-bromothiophenoxy)-2-oxoquinoxalin-1(2H)-yl)-acetic acid (14.1% inhibition at 0.010 mM) [Rattus norvegicus]; 2-(7-chloro-3-(4-chlorothiophenoxy)-2-oxoquinoxalin-1(2H)-yl)-acetic acid (17.3% inhibition at 0.010 mM) [Rattus norvegicus]; 2-(7-chloro-3-(4-fluorophenyl)-2-oxoquinoxalin-1(2H)-yl)acetic acid (23.6% inhibition at 0.010 mM) [Rattus norvegicus]; 2-(7-fluoro-3-(2,4-dihydroxyphenyl)-2-oxoquinoxalin-1(2H)-yl)-acetic acid (46.2% inhibition at 0.010 mM) [Rattus norvegicus]; 2-(7-fluoro-3-(4-bromothiophenoxy)-2-oxoquinoxalin-1(2H)-yl)-acetic acid (45.5% inhibition at 0.010 mM) [Rattus norvegicus]; 2-(7-fluoro-3-(4-chlorothiophenoxy)-2-oxoquinoxalin-1(2H)-yl)-acetic acid (29.5% inhibition at 0.010 mM) [Rattus norvegicus]; 2-(7-fluoro-3-(4-fluorophenyl)-2-oxoquinoxalin-1(2H)-yl)acetic acid (35.8% inhibition at 0.010 mM) [Rattus norvegicus]; epalrestat (73.6% inhibition at 0.010 mM) [Rattus norvegicus]; design and synthesis of inhibitors based on quinoxalinones, overview. Phenolic structure is installed in the compounds for the combination of antioxidant activity and strengthening the ability to fight against diabetic complications, radical scavenging activity using the model reaction with the stable free radicals of 2,2-diphenyl-1-picrylhydrazyl [Rattus norvegicus]; [2-oxo-3-(2-phenylethyl)quinoxalin-1(2H)-yl]acetic acid (22.0% inhibition at 0.010 mM) [Rattus norvegicus]; [2-oxo-3-[(Z)-2-phenylethenyl]quinoxalin-1(2H)-yl]acetic acid (32.0% inhibition at 0.010 mM) [Rattus norvegicus]
Inhibitors (-): [3-[(E)-2-(4-hydroxy-3-methoxyphenyl)ethenyl]-2-oxoquinoxalin-1(2H)-yl]acetic acid (32.6% inhibition at 0.010 mM) [Rattus norvegicus]; [3-[(E)-2-(4-hydroxyphenyl)ethenyl]-2-oxoquinoxalin-1(2H)-yl]acetic acid (42.4% inhibition at 0.010 mM) [Rattus norvegicus]; [3-[(E)-2-(4-methoxyphenyl)ethenyl]-2-oxoquinoxalin-1(2H)-yl]acetic acid (21.8% inhibition at 0.010 mM) [Rattus norvegicus]; [3-[2-(4-hydroxyphenyl)ethyl]-2-oxoquinoxalin-1(2H)-yl]acetic acid (12.2% inhibition at 0.010 mM) [Rattus norvegicus]; [7-fluoro-3-[(E)-2-(4-hydroxyphenyl)ethenyl]-2-oxoquinoxalin-1(2H)-yl]acetic acid (36.2% inhibition at 0.010 mM) [Rattus norvegicus]; [7-fluoro-3-[2-(4-hydroxyphenyl)ethyl]-2-oxoquinoxalin-1(2H)-yl]acetic acid (23.0% inhibition at 0.010 mM) [Rattus norvegicus]
Function: metabolism (ALR2 is the first rate-determining enzyme in the polyol pathway and catalyzes the reduction of glucose to sorbitol in the presence of NADPH as a cofactor. Sorbitol is in turn converted into fructose with accompanied reduction of NAD+ by sorbitol dehydrogenase. Under normal circumstances, glucose is predominantly converted to glucose-6-phosphate by hexokinase and then enters the glycolytic pathway, whereas only a small amount of glucose is metabolized through the polyol pathway due to a relatively low affinity of ALR2 for this substrate. During hyperglycemia, the polyol metabolic pathway is activated and the increased flux of glucose through the polyol pathway triggers the accumulation of sorbitol, which mainly happens in tissues demonstrating insulin-independent uptake of glucose, such as lens, kidney, retina, and peripheral nerves) [Rattus norvegicus]
pH optimum: 7.2 (assay at) [Rattus norvegicus]
Temperature optimum: 37 °C (assay at) [Rattus norvegicus]
Names used: AKR1A1 [Rattus norvegicus]; aldose reductase [Rattus norvegicus]; ALR1 [Rattus norvegicus]

Stefek, M.; Soltesova Prnova, M.; Majekova, M.; Rechlin, C.; Heine, A.; Klebe, G. Identification of novel aldose reductase inhibitors based on carboxymethylated mercaptotriazinoindole scaffold (2015), J. Med. Chem., 58, 2649-2657.
Organisms: Rattus norvegicus, Rattus norvegicus Wistar
Protein: Akr1b1 (P07943) [Rattus norvegicus, Rattus norvegicus Wistar]
Natural substrates and products: D-glucuronate + NADPH + H+ <=> ? + NADP+ [Rattus norvegicus, Rattus norvegicus Wistar]
Cofactors: NADPH [Rattus norvegicus]
Inhibitors (-): (1H-indol-1-yl)acetic acid [Rattus norvegicus]; (2,3-dihydrocyclopenta[b]indol-4(1H)-yl)acetic acid [Rattus norvegicus]; (3-sulfanyl-5H-[1,2,4]triazino[5,6-b]indol-5-yl)acetic acid [Rattus norvegicus]; (3-[[(2-fluorophenyl)methyl]sulfanyl]-5H-[1,2,4]triazino[5,6-b]indol-5-yl)acetic acid [Rattus norvegicus]; (3-[[2-oxo-2-(2,4,6-trimethylanilino)ethyl]sulfanyl]-5H-[1,2,4]triazino[5,6-b]indol-5-yl)acetic acid [Rattus norvegicus]; (4-oxo-3,4-dihydro-5H-pyridazino[4,5-b]indol-5-yl)acetic acid [Rattus norvegicus]; (6H-indolo[2,3-b]quinoxalin-6-yl)acetic acid [Rattus norvegicus]; (7H-indolo[2',3':5,6][1,2,4]triazino[2,3-a]benzimidazol-7-yl)acetic acid [Rattus norvegicus]; (8-methyl-3-[[2-oxo-2-(propylamino)ethyl]sulfanyl]-5H-[1,2,4]triazino[5,6-b]indol-5-yl)acetic acid [Rattus norvegicus]; 2,5-dihydro-3H-[1,2,4]triazino[5,6-b]indole-3-thione [Rattus norvegicus]; 3-(1H-indol-1-yl)propanoic acid [Rattus norvegicus]; 3-[3-[(diethylamino)methyl]-1H-indol-1-yl]propanoic acid [Rattus norvegicus]; lidorestat (binding mode, overview) [Rattus norvegicus]; identification of aldose reductase inhibitors based on carboxymethylated mercaptotriazinoindole scaffold, the compouds have also lower inhibitory potency against aldehyde reductase, structure-activity relationships, overview [Rattus norvegicus]; [(5H-[1,2,4]triazino[5,6-b]indol-3-yl)sulfanyl]acetic acid [Rattus norvegicus]; [3-(2,2-dimethylpropanoyl)-1H-indol-1-yl]acetic acid [Rattus norvegicus]; [3-[(diethylamino)methyl]-1H-indol-1-yl]acetic acid [Rattus norvegicus]; [3-[(dimethylamino)methyl]-2-methyl-1H-indol-1-yl]acetic acid [Rattus norvegicus]; [3-[(morpholin-4-yl)methyl]-1H-indol-1-yl]acetic acid [Rattus norvegicus]; [3-[(propan-2-yl)sulfanyl]-5H-[1,2,4]triazino[5,6-b]indol-5-yl]acetic acid [Rattus norvegicus]; [3-[(pyrrolidin-1-yl)methyl]-1H-indol-1-yl]acetic acid [Rattus norvegicus]
IC50: 0.0012 mM for (3-[[(2-fluorophenyl)methyl]sulfanyl]-5H-[1,2,4]triazino[5,6-b]indol-5-yl)acetic acid (pH and temperature not specified in the publication) [Rattus norvegicus]; 0.0048 mM for (2,3-dihydrocyclopenta[b]indol-4(1H)-yl)acetic acid (pH and temperature not specified in the publication) [Rattus norvegicus]; 0.0067 mM for 3-[3-[(diethylamino)methyl]-1H-indol-1-yl]propanoic acid (pH and temperature not specified in the publication) [Rattus norvegicus]; 0.0118 mM for 3-(1H-indol-1-yl)propanoic acid (pH and temperature not specified in the publication) [Rattus norvegicus]; 0.0141 mM for [3-[(propan-2-yl)sulfanyl]-5H-[1,2,4]triazino[5,6-b]indol-5-yl]acetic acid (pH and temperature not specified in the publication) [Rattus norvegicus]; 0.0151 mM for (7H-indolo[2',3':5,6][1,2,4]triazino[2,3-a]benzimidazol-7-yl)acetic acid (pH and temperature not specified in the publication) [Rattus norvegicus]; 0.0192 mM for [3-[(pyrrolidin-1-yl)methyl]-1H-indol-1-yl]acetic acid (pH and temperature not specified in the publication) [Rattus norvegicus]; 0.0196 mM for (8-methyl-3-[[2-oxo-2-(propylamino)ethyl]sulfanyl]-5H-[1,2,4]triazino[5,6-b]indol-5-yl)acetic acid (pH and temperature not specified in the publication) [Rattus norvegicus]; 0.0223 mM for [3-[(dimethylamino)methyl]-2-methyl-1H-indol-1-yl]acetic acid (pH and temperature not specified in the publication) [Rattus norvegicus]; 0.0235 mM for (3-[[2-oxo-2-(2,4,6-trimethylanilino)ethyl]sulfanyl]-5H-[1,2,4]triazino[5,6-b]indol-5-yl)acetic acid (pH and temperature not specified in the publication) [Rattus norvegicus]; 0.0248 mM for (6H-indolo[2,3-b]quinoxalin-6-yl)acetic acid (pH and temperature not specified in the publication) [Rattus norvegicus]; 0.0325 mM for [3-[(morpholin-4-yl)methyl]-1H-indol-1-yl]acetic acid (pH and temperature not specified in the publication) [Rattus norvegicus]; 0.0381 mM for [3-[(diethylamino)methyl]-1H-indol-1-yl]acetic acid (pH and temperature not specified in the publication) [Rattus norvegicus]; 0.0406 mM for (3-sulfanyl-5H-[1,2,4]triazino[5,6-b]indol-5-yl)acetic acid (pH and temperature not specified in the publication) [Rattus norvegicus]; 0.049 mM for (4-oxo-3,4-dihydro-5H-pyridazino[4,5-b]indol-5-yl)acetic acid (pH and temperature not specified in the publication) [Rattus norvegicus]; 0.0684 mM for [3-(2,2-dimethylpropanoyl)-1H-indol-1-yl]acetic acid (pH and temperature not specified in the publication) [Rattus norvegicus]; 0.0802 mM for (1H-indol-1-yl)acetic acid (pH and temperature not specified in the publication) [Rattus norvegicus]
Source tissue: kidney [Rattus norvegicus]; lens [Rattus norvegicus]
Purification: native enzyme partially from lens and kidney [Rattus norvegicus]
Names used: AKR1A1 [Rattus norvegicus]; aldehyde reductase [Rattus norvegicus]; ALR1 [Rattus norvegicus]

Borzecka, W.; Lavandera, I.; Gotor, V. Synthesis of enantiopure fluorohydrins using alcohol dehydrogenases at high substrate concentrations (2013), J. Org. Chem., 78, 7312-7317.
Organisms: Levilactobacillus brevis
Substrates and products: 2,2,2-trifluoro-1-phenylethanone + NADPH + H+ -> (1S)-2,2,2-trifluoro-1-phenylethanol + NADP+ (product: 99% conversion, 99% enantiomeric excess); 2,2-difluoro-1-phenylethanone + NADPH + H+ -> (1S)-2,2-difluoro-1-phenylethanol + NADP+ (product: 99% conversion, 99% enantiomeric excess); 2-fluoro-1-(4-chlorophenyl)ethanone + NADPH + H+ -> (1S)-2-fluoro-1-(4-chlorophenyl)ethanol + NADP+ (product: 99% conversion, 99% enantiomeric excess); 2-fluoro-1-(4-fluorophenyl)ethanone + NADPH + H+ -> (1S)-2-fluoro-1-(4-fluorophenyl)ethanol + NADP+ (product: 99% conversion, 99% enantiomeric excess); 2-fluoro-1-(4-iodophenyl)ethanone + NADPH + H+ -> (1S)-2-fluoro-1-(4-iodophenyl)ethanol + NADP+ (product: 99% conversion, 99% enantiomeric excess); 2-fluoro-1-phenylethanone + NADPH + H+ -> (1S)-2-fluoro-1-phenylethanol + NADP+ (product: 99% conversion, 99% enantiomeric excess)
Cofactors: NADPH
Cloning: expression in Escherichia coli
Names used: ADH

Wang, Y.; Zhai, A.; Zhang, Y.; Qiu, K.; Wang, J.; Li, Q. Degradation of swainsonine by the NADP-dependent alcohol dehydrogenase A1R6C3 in Arthrobacter sp. HW08 (2016), Toxins, 8, 145.
Organisms: Paenarthrobacter aurescens, Paenarthrobacter aurescens TC1
Protein: AAur_2040 (A1R6C3) [Paenarthrobacter aurescens, Paenarthrobacter aurescens TC1]
Function: physiological function (enzyme is involved in swainsonine degradation, an indolizidine alkaloid) [Paenarthrobacter aurescens]
Subunits: x * 65000, SDS-PAGE [Paenarthrobacter aurescens]
Molecular weight: 65000 Da (x * 65000, SDS-PAGE) [Paenarthrobacter aurescens]
Cloning: expression in Escherichia coli [Paenarthrobacter aurescens]
Names used: AAur_2040 [Paenarthrobacter aurescens]

Ramos, A.; Raven, N.; Sharp, R.; Bartolucci, S.; Rossi, M.; Cannio, R.; Lebbink, J.; Van Der Oost, J.; De Vos, W.; Santos, H. Stabilization of enzymes against thermal stress and freeze-drying by mannosylglycerate (1997), Appl. Environ. Microbiol., 63, 4020-4025 .
Organisms: Pyrococcus furiosus
Substrates and products: 2-pentanol + NADP+ -> 2-pentanone + NADPH + H+
pH optimum: 10 (assay at)
Temperature optimum: 70 °C (assay at)
Thermal stability: 2-O-beta-mannosylglycerate improves thermostabilities of alcohol dehydrogenases from Pyrococcus furiosus to a significant extent when enzyme solutions are incubated at supraoptimal temperatures in the presence of 2-O-beta-mannosylglycerate

Solanki, K.; Abdallah, W.; Banta, S. Engineering the cofactor specificity of an alcohol dehydrogenase via single mutations or insertions distal to the 2'-phosphate group of NADP(H) (2017), Protein Eng. Des. Sel., 30, 373-380 .
Organisms: Pyrococcus furiosus
Substrates and products: 2,3-butanediol + NADP+ <=> acetoin + NADPH + H+
Cofactors: cofactor binding energies and kinetics with wild-type and mutant enzymes, overview; NADP+; NADPH
KM: kinetic analysis of wild-type and mutant enzymes, fit to the ordered bi-bi rate equation, steady-state kinetics, detailed overview. For some mutants (G211S, G211C, G211InsA and G211InsS), with NAD+ as a cofactor, the KA or KB values are observed to be higher than the maximum concentration of substrate or cofactor utilized. So, for mutants G211S, G211C, G211InsA and G211InsS, kinetic data is also measured using assay reaction mixtures containing 1-450 mM 2,3-butanediol and 0.001-5.50 mM NAD+
Function: structure homology model of AdhD and its mutants generated using the model of prostaglandin F synthase from Trypanosoma brucei (PDB ID 1VBJ, 40.26% identity). The homology models are aligned with the structure of 2,5-DKGR from Corynebacterium (PDB ID 1A80 with bound NADPH, and PDB ID 1M9H with bound NADH), overview
Variants: G211C (site-directed mutagenesis, cofactor binding and kinetic analysis compared to the wild-type enzyme); G211S (site-directed mutagenesis, cofactor binding and kinetic analysis compared to the wild-type enzyme); insertion mutants of Ala, Gly, Ser or Cys between positions 211 and 212 (termed G211InsA, G211InsG, G211InsS, and G211InsC, respectively) are created by site-directed mutagenesis of the wild-type AdhD gene in the pET-20b vector. For some mutants (G211S, G211C, G211InsA and G211InsS), with NAD+ as a cofactor, the KA or KB values are observed to be higher than the maximum concentration of substrate or cofactor utilized. So, for mutants G211S, G211C, G211InsA and G211InsS, kinetic data are also measured using assay reaction mixtures containing 1-450 mM 2,3-butanediol and 1-5500 microM NAD+. In the case of NAD+, the on-rate of cofactor (kss 1 ) is found to decrease in all of the mutants except for the G211S and insertion of Gly (G211InsG). Kinetic analysis, detailed overview
pH optimum: 8.8 (assay at)
Temperature optimum: 45 °C (assay at)
Names used: AdhD; alcohol dehydrogenase D